Target: CCDC185
Organism: Homo sapiens
Identifier: Q8N715
Protein name: Coiled-coil domain-containing protein 185

Regulation collected from pathway and interaction resources:
- Binding partners, no direction known: CALCOCO2 [HPRD, SPIKE; PMID 16189514]; CCDC85B [HPRD, SPIKE; PMID 16189514]; KRT15 [HPRD, SPIKE; PMID 16189514]; KRT40 [HuRI, IntAct; PMID 25416956, 32296183]; KRTAP4-12 [HPRD, SPIKE; PMID 16189514]; MAGEA11 [HPRD, SPIKE; PMID 16189514]; MDFI [HPRD, HuRI, IntAct, SPIKE; PMID 16189514, 32296183]; PDLIM7 [HPRD, SPIKE; PMID 16189514]

Intercellular roles and location: intracellular